A compound

Properties:
* Formula: C18H20F4O3
* Exact mass: 360.1349
* Mol weight: 360.34

Name of this compound: Metofluthrin
KEGG compound C13487

Comment:
* Same as: D01988

Cross-references:
* CAS: 240494-70-6
* PubChem: 853871
